Organism: Arabidopsis thaliana
Assembly: Heterooctamer

Components:
- LSM4 (Sm-like protein LSM4, UniProt F4K4E3), 1 copy
- LSM6B (Sm-like protein LSM36B, UniProt O22823), 1 copy
- LSM2 (Sm-like protein LSM2, UniProt Q1H595), 1 copy
- LSM1B (Sm-like protein LSM1B, UniProt Q8LFL8), 1 copy
- PAT1H2 (Protein PAT1 homolog 2, UniProt Q94C98), 1 copy
- LSM3B (Sm-like protein LSM3B, UniProt Q9C6K5), 1 copy
- LSM5 (Sm-like protein LSM5, UniProt Q9FKB0), 1 copy
- LSM7 (Sm-like protein LSM7, UniProt Q9SI54), 1 copy

Evidence: biological system reconstruction evidence based on inference from background scientific knowledge used in manual assertion (ECO:0005547)
References: PMID 23221597, PMID 23620288, PMID 25603932

Complex: LSM1-7-PAT1 complex, variant LSM1B-LSM3B-LSM6B-PAT1H2
Complex Portal accession: CPX-1406

A cytoplasmic complex essential for P-body formation and deadenylation-dependent decapping of mRNA thereby regulating mRNA decay and subsequent degradation by the 5-to-3-prime pathway. Loss of LMS1 subunits leads to a range of severe developmental abnormalities.

Properties: Based on data from mammalian and yeast orthologues the LSM1-7 ring forms first and subsequently binds Pat1 and the relevant mRNA. Arabidopsis has 2 loci for LSM1, LSM3 & LSM6 each and 3 for PAT1 resulting in a large range of variants.

Gene Ontology: P-body (GO:0000932); mRNA binding (GO:0003729); deadenylation-dependent decapping of nuclear-transcribed mRNA (GO:0000290); Lsm1-7-Pat1 complex (GO:1990726)